Left side:
- (4aR,7S)-2-(adenosyl(5')diphospho(5)ribosyl)-7-amino-4-carbamoyl-4a,5,6,7-tetrahydro-2H-cyclopenta[c]pyridine-7-carboxylate [(4aR,7S)-2-(adenosyl(5')diphospho(5)ribosyl)-7-amino-4-carbamoyl-4a,5,6,7-tetrahydro-2H-cyclopenta[c]pyridine-7-carboxylate(2−)]: CHEBI:232290; formula C25H32N8O16P2, charge -2; SMILES NC(=O)C1=CN([C@@H]2O[C@H](COP(=O)([O-])OP(=O)([O-])OC[C@H]3O[C@@H](n4cnc5c(N)ncnc54)[C@H](O)[C@@H]3O)[C@@H](O)[C@H]2O)C=C2[C@H]1CC[C@@]2([NH3+])C(=O)[O-]
- 2-oxoglutarate [2-oxoglutarate(2−)]: CHEBI:16810; formula C5H4O5, charge -2; SMILES O=C([O-])CCC(=O)C(=O)[O-]
- O2 [dioxygen]: CHEBI:15379; formula O2, charge 0; SMILES O=O
Right side:
- (4aR,6S,7R)-2-(adenosyl(5')diphospho(5)ribosyl)-6-hydroxy-7-amino-4-carbamoyl-4a,5,6,7-tetrahydro-2H-cyclopenta[c]pyridine-7-carboxylate: CHEBI:232309; formula C25H32N8O17P2, charge -2; SMILES NC(=O)C1=CN([C@@H]2O[C@H](COP(=O)([O-])OP(=O)([O-])OC[C@H]3O[C@@H](n4cnc5c(N)ncnc54)[C@H](O)[C@@H]3O)[C@@H](O)[C@H]2O)C=C2[C@H]1C[C@H](O)[C@@]2([NH3+])C(=O)[O-]
- succinate [succinate(2−)]: CHEBI:30031; formula C4H4O4, charge -2; SMILES O=C([O-])CCC(=O)[O-]
- CO2 [carbon dioxide]: CHEBI:16526; formula CO2, charge 0; SMILES O=C=O
Reaction SMILES (left to right): [H][C@@]12CC[C@@]([NH3+])(C(=O)[O-])C1=CN([C@@H]1O[C@H](COP(=O)([O-])OP(=O)([O-])OC[C@H]3O[C@@H](N4C=NC5=C4N=CN=C5N)[C@H](O)[C@@H]3O)[C@@H](O)[C@H]1O)C=C2C(N)=O.O=C([O-])CCC(=O)C(=O)[O-].O=O>>[H][C@@]12C[C@H](O)[C@@]([NH3+])(C(=O)[O-])C1=CN([C@@H]1O[C@H](COP(=O)([O-])OP(=O)([O-])OC[C@H]3O[C@@H](N4C=NC5=C4N=CN=C5N)[C@H](O)[C@@H]3O)[C@@H](O)[C@H]1O)C=C2C(N)=O.O=C([O-])CCC(=O)[O-].O=C=O
Status: approved, chemically balanced.

Enzymes curated in Swiss-Prot (1 proteins, 1 organisms):
- Streptomyces sp: sbzQ, Altemicidin intermediate 1 C-2-hydroxylase (P0DY53; physiological direction left-to-right; experimental; PMID:34880494)

Literature: PMID:34880494

These participants make up RHEA:82371: (4aR,7S)-2-(adenosyl(5')diphospho(5)ribosyl)-7-amino-4-carbamoyl-4a,5,6,7-tetrahydro-2H-cyclopenta[c]pyridine-7-carboxylate + 2-oxoglutarate + O2 = (4aR,6S,7R)-2-(adenosyl(5')diphospho(5)ribosyl)-6-hydroxy-7-amino-4-carbamoyl-4a,5,6,7-tetrahydro-2H-cyclopenta[c]pyridine-7-carboxylate + succinate + CO2
Cross-references: MetaCyc RXN-24596
